Pathway figure: Differential regulation of breast cancer cell growth by methyljasmonate (MeJA) or MeJA‐treated leaf disks
Paper: Jasmonates induce Arabidopsis bioactivities selectively inhibiting the growth of breast cancer cells through CDC6 and mTOR. Moritz Bömer, et al. New Phytol. 2021 Feb;229(4):2120-2134. PMC8022592, Fig. 5
Text mining of the figure suggests these Homo sapiens genes: CDC6, CDK2, MTOR, RICTOR, MLST8

Caption: Differential regulation of breast cancer cell growth by methyljasmonate (MeJA) or MeJA‐treated leaf disks. Treatments with MeJA (left) or MeJA‐treated leaf disks (right) on breast cancer cells alter proteinlevels of different core cell cycle regulators and the mechanistic target of rampamycin (mTOR) pathway, resulting in tumour growth inhibition. MeJA treatment induces changes in Cyclin‐dependent kinase inhibitor 1A (p21) and Cyclin E1 (CYCE1)levels, while inducing the accumulation of the components of both mTORC1 and mTORC2 complexes. By contrast, incubation with MeJA‐treated leaf disks not only affects cell division cycle 6 (CDC6), Cyclin‐dependent kinase 2 (CDK2), Cyclin E1 (CYCE1), CyclinD1, CyclinD3 and Cyclin‐dependent kinase inhibitor 1A (p21), but also inhibits the accumulation of the mTORC2 complex. Names and 2D structures (PubChem) of compounds discovered through MS/MS are indicated. Red and green shapes indicate accumulation or reduction in proteinlevels, respectively.
